2,3-dihydroxybenzoate-AMP ligase (Enterobactin synthase component E, entE, UniProt P10378)

Organism: Escherichia coli K-12
EC: 6.3.2.14; 2.7.7.58; 2.5.1.-
Copies in the complex: 2

Function
Involved in catalytic activity. Activates the carboxylate group of 2,3-dihydroxy- benzoate (2,3-DHB), via ATP-dependent PPi exchange reactions, to the acyladenylate. Then, catalyzes the acylation of holo-entB with 2,3-DHB adenylate, preparing that molecule for amide bond formation with L-serine.

Reactions catalysed
2,3-Dihydroxybenzoic acid + Adenosine triphosphate + Hydrogen Ion => (2,3-Dihydroxybenzoyl)adenylic acid + diphosphate
(2,3-Dihydroxybenzoyl)adenylic acid + a holo-[EntB isochorismatase/aryl-carrier protein] => a 2,3-dihydroxybenzoyl-[EntB isochorismatase/aryl-carrier protein] + Adenosine monophosphate + Hydrogen Ion